EC 4.2.1.89: carnitine dehydratase (BRENDA)
Class: Lyases > Carbon-oxygen lyases > Hydro-lyases
deleted entry. The activity has now been shown to be due to EC 2.8.3.21, L-carnitine CoA-transferase and EC 4.2.1.149, crotonobetainyl-CoA hydratase